MNXR109231: R04934

Reaction: L-selenocysteine (MNXM732923) = Se-Propenylselenocysteine Se-oxide (MNXM81723)
Not balanced or not checked.
Compounds:
- L-selenocysteine (MNXM732923; chebi:57843), C3H7NO2Se, charge 0, SMILES [NH3+][C@@H](C[SeH])C(=O)[O-]
- Se-Propenylselenocysteine Se-oxide (MNXM81723; keggC:C05706), C6H11NO3Se, charge 0, SMILES C/C=C/[Se](=O)C[C@H](N)C(=O)O

The same reaction in each source database:
- KEGG R04934: L-Selenocysteine <=> Se-Propenylselenocysteine Se-oxide
- ModelSEED rxn03377 (R04934): Selenocysteine = Se-Propenylselenocysteine se-oxide
